PABPC3 (Homo sapiens): relations recorded in Comparative Toxicogenomics Database
Gene-to-gene relations here were derived automatically, often by joining two papers through a shared chemical. They need not mean that one gene acts on the other.

PABPC3 has its expression controlled by INS [PMID 28628672]; TP53 [PMID 19363521].
PABPC3 is affected by (+)-catechin [PMID 24763279]; (-)-epigallocatechin 3-gallate [PMID 22079256]; 3-isobutyl-1-methyl-7H-xanthine [PMID 28628672]; 5-aza-2'-deoxycytidine [PMID 19363521]; Arsenic Trioxide [PMID 20458559]; CGP 52608 [PMID 28238834]; Vitamin E [PMID 19244175]; atrazine [PMID 22378314]; benzo[a]pyrene [PMID 27901495]; bisphenol A [PMID 28628672, 31601247, 33376534]; copper(II) oxide [PMID 22077320]; cyclosporin A [PMID 20106945]; dexamethasone [PMID 28628672]; diazinon [PMID 22964155]; fulvestrant [PMID 31601247]; indometacin [PMID 28628672]; potassium chromate [PMID 22079256]; sunitinib [PMID 31533062].
PABPC3 is in a complex with RORA.